Compound: 23,24-Dihydrocucurbitacin B
KEGG compound C20787

Properties
Formula: C32H48O8
Exact mass: 560.3349
Mol weight: 560.72

Reactions
23,24-Dihydrocucurbitacin B + NAD+ <=> Cucurbitacin B + NADH + H+ (R03763, EC 1.3.1.5)
23,24-Dihydrocucurbitacin B + NADP+ <=> Cucurbitacin B + NADPH + H+ (R03764, EC 1.3.1.5)

Classification
Phytochemical compounds > Terpenoids > Triterpenoids (C30) > Cucurbitanes

Cross-references
PubChem: 254741254
